TTC38 (Homo sapiens): relations recorded in Comparative Toxicogenomics Database

TTC38 is affected by 2,2',4,4'-Tetrabromodiphenyl ether [PMID 31675489]; 2,4,6-tribromophenol [PMID 31675489]; 2,4-dibromophenyl 2,4,6-tribromophenyl ether [PMID 31675489]; 4,4'-sulfonyldiphenol [PMID 34186270]; Arsenic Trioxide [PMID 15761015]; aflatoxin B1 [PMID 20106945, 27153756]; aristolochic acid A [PMID 33212167]; benzo[a]pyrene [PMID 27901495, 32234424]; benzo[e]pyrene [PMID 30157460]; bisphenol A [PMID 31601247, 34186270]; bisphenol F [PMID 34186270]; copper(II) sulfate [PMID 19549813]; cyclosporin A [PMID 19770486, 20106945]; decabromodiphenyl ether [PMID 31675489]; disodium selenite [PMID 18175754]; doxorubicin [PMID 29803840]; ivermectin [PMID 32959892]; methapyrilene [PMID 30157460]; paracetamol [PMID 22230336, 29067470]; sunitinib [PMID 31533062]; valproic acid [PMID 25979313, 29154799].